Nitrate reduction (denitrification) in Achromobacter cycloclastes

Class: Nitrogen metabolism

Sub-pathway: dinitrogen from nitrate
Step 2 of 4: Copper-containing nitrite reductase, gene nirK, UniProt P25006, EC 1.7.2.1
  nitric oxide + Fe(III)-[cytochrome c] + H2O = Fe(II)-[cytochrome c] + nitrite + 2 H(+) [RHEA:15233]
  Cofactors: Cu(+), Cu(2+), FAD
  Location: Periplasm
Step 4 of 4: Nitrous-oxide reductase, gene nosZ, UniProt P94127, EC 1.7.2.4
  N2 + 2 Fe(III)-[cytochrome c] + H2O = nitrous oxide + 2 Fe(II)-[cytochrome c] + 2 H(+) [RHEA:43108]
  Cofactors: binuclear copper center (CuA), [4Cu-S] cluster, Ca(2+)
  Location: Periplasm
  Function: Nitrous-oxide reductase is part of a bacterial respiratory system which is activated under anaerobic conditions in the presence of nitrate or nitrous oxide.
